Organism: Homo sapiens

Regulation collected from pathway and interaction resources:
1. TFAP2D (Transcription factor AP-2-delta) induces transcription of [this gene product] [ExTRI, NTNU.Curated; PMID 12359331, 15093134]
2. TFAP2A (Transcription factor AP-2-alpha) induces transcription of [this gene product] [NTNU.Curated, RegNetwork, TRED, DoRothEA confidence D; PMID 12359331]
3. Binding partners, no direction known: TUBA4A [HPRD, SPIKE; PMID 10942575, 16189514]

Intercellular roles and location: gap junction, intracellular

Target: CALB2
Identifier: P22676
Protein name: Calretinin